Pathway figure: Alcohol’s effect on skeletal muscle protein homeostasis
Paper: Alcohol-Mediated Skeletal Muscle Adaptations and Their Impact on Comorbidities. Keishla M. Rodríguez-Graciani, et al. Am J Pathol. 2026 Jan;196(1). PMC12746302, F1
Text mining of the figure suggests these Homo sapiens genes: MTOR, RHEB, TSC2, TSC1, EEF2K, RPS6, EIF4E, EEF2

Caption: Alcohol’s effect on skeletal muscle protein homeostasis. Acute and chronic alcohol use decreases skeletal muscle protein synthesis. Alcohol decreases phosphorylation of several proteins in the mammalian target of rapamycin (mTOR) pathway (arrows). Alcohol increases protein degradation by affecting two major pathways. Alcohol increases markers of autophagy. Alcohol increases the expression of two major atrogenes, Atrogin-1 and muscle ring finger (MuRF1) in the ubiquitin proteasome pathway (UPP)
